Curated chemical-gene interactions, Comparative Toxicogenomics Database
Organism: Rattus norvegicus

The compound results in decreased expression of protein:
- Bcl2, Nfe2l2 (PMID 34200939)

The compound results in increased expression of mRNA:
- Cyp1a2, Cyp3a2 (PMID 34200939)

The compound results in increased expression of protein:
- Bax (PMID 34200939)

Interactions in context:
- the compound results in increased expression of and results in increased cleavage of CASP3 protein (PMID 34200939)

Compound: flutriafol (MeSH C543009)
